Relations of Homo sapiens MIR4315-1 in Comparative Toxicogenomics Database, through Pathway Commons

MIR4315-1 is affected by bisphenol A [PMID 30903817].